MNXR154897: BIOMASS 5

Reaction: Biomass: total (MNXM1092605) + ADP (MNXM40333) + phosphate (MNXM9) = BIOMASS + Cell wall (MNXM1092060) + Deoxyribonucleic acid (MNXM1092064) + Lipid (MNXM1092077) + Protein (MNXM1092426) + Ribonucleic acid (MNXM1092431) + Solute Pools (MNXM1092473) + ATP (MNXM3) + H2O (WATER)
Not balanced or not checked.
Compounds:
- Biomass: total (MNXM1092605; biggM:biomass)
- ADP (MNXM40333; chebi:456216), C10H12N5O10P2, charge -3, SMILES NC1=NC=NC2=C1N=CN2[C@@H]1O[C@H](COP(=O)([O-])OP(=O)([O-])[O-])[C@@H](O)[C@H]1O
- phosphate (MNXM9; chebi:43474), HO4P, charge -2, SMILES [H]OP(=O)([O-])[O-]
- BIOMASS (BIOMASS; mnx:BIOMASS)
- Cell wall (MNXM1092060; biggM:CELLWALL)
- Deoxyribonucleic acid (MNXM1092064; biggM:DNA)
- Lipid (MNXM1092077; biggM:LIPID)
- Protein (MNXM1092426; biggM:PROTEIN)
- Ribonucleic acid (MNXM1092431; biggM:RNA)
- Solute Pools (MNXM1092473; biggM:SOLPOOL)
- ATP (MNXM3; chebi:30616), C10H12N5O13P3, charge -4, SMILES NC1=NC=NC2=C1N=CN2[C@@H]1O[C@H](COP(=O)([O-])OP(=O)([O-])OP(=O)([O-])[O-])[C@@H](O)[C@H]1O
- H2O (WATER; mnx:WATER), H2O, charge 0, SMILES [H]O[H]

The same reaction in each source database:
- BiGG BIOMASS__5 (BIOMASS 5): ADP C10H12N5O10P2 + Phosphate + Biomass: total = BIOMASS + ATP C10H12N5O13P3 + H2O H2O + Lipid + Ribonucleic acid + Cell wall + Deoxyribonucleic acid + Solute Pools + Protein
